Pathway: UDP-N-acetyl-alpha-D-glucosamine biosynthesis
Organism: Brucella suis biovar 1 (strain 1330)

Class: Nucleotide-sugar biosynthesis

Sub-pathway: N-acetyl-alpha-D-glucosamine 1-phosphate from alpha-D-glucosamine 6-phosphate (route II)
Step 2 of 2: Bifunctional protein GlmU, gene glmU (BRA0583), UniProt Q8FW78, EC 2.7.7.23, 2.3.1.157
  alpha-D-glucosamine 1-phosphate + acetyl-CoA = N-acetyl-alpha-D-glucosamine 1-phosphate + CoA + H(+) [RHEA:13725]
  N-acetyl-alpha-D-glucosamine 1-phosphate + UTP + H(+) = UDP-N-acetyl-alpha-D-glucosamine + diphosphate [RHEA:13509]
  Cofactors: Mg(2+)
  Location: Cytoplasm
  Function: Catalyzes the last two sequential reactions in the de novo biosynthetic pathway for UDP-N-acetylglucosamine (UDP-GlcNAc). The C-terminal domain catalyzes the transfer of acetyl group from acetyl coenzyme A to glucosamine-1-phosphate (GlcN-1-P) to produce N-acetylglucosamine-1-phosphate (GlcNAc-1-P), which is converted into UDP-GlcNAc by the transfer of uridine 5-monophosphate (from uridine 5-triphosphate), a reaction catalyzed by the N-terminal domain.
  Evidence for the pathway: by sequence model

Sub-pathway: UDP-N-acetyl-alpha-D-glucosamine from N-acetyl-alpha-D-glucosamine 1-phosphate
Step 1 of 1: Bifunctional protein GlmU, gene glmU (BRA0583), UniProt Q8FW78, EC 2.7.7.23, 2.3.1.157
  alpha-D-glucosamine 1-phosphate + acetyl-CoA = N-acetyl-alpha-D-glucosamine 1-phosphate + CoA + H(+) [RHEA:13725]
  N-acetyl-alpha-D-glucosamine 1-phosphate + UTP + H(+) = UDP-N-acetyl-alpha-D-glucosamine + diphosphate [RHEA:13509]
  Cofactors: Mg(2+)
  Location: Cytoplasm
  Evidence for the pathway: by sequence model
